MNXR185750: reaction in the MetaNetX namespace

Reaction: a 1,2-diacyl-sn-glycero-3-phospho-1'-(3'-O-L-lysyl)-sn-glycerol [side 1] = a 1,2-diacyl-sn-glycero-3-phospho-1'-(3'-O-L-lysyl)-sn-glycerol [side 2]
Mass and charge balanced. Transport between compartments.
Compounds:
- a 1,2-diacyl-sn-glycero-3-phospho-1'-(3'-O-L-lysyl)-sn-glycerol (MNXM6848; chebi:75792), C14H26N2O11P*2, charge 1, SMILES [*]C(=O)OC[C@H](COP(=O)([O-])OC[C@@H](O)COC(=O)[C@@H]([NH3+])CCCC[NH3+])OC([*])=O

The same reaction in each source database:
- Rhea 81551: a 1,2-diacyl-sn-glycero-3-phospho-1'-(3'-O-L-lysyl)-sn-glycerol(in) = a 1,2-diacyl-sn-glycero-3-phospho-1'-(3'-O-L-lysyl)-sn-glycerol(out)
- ModelSEED rxn44482: 3-Phosphatidyl-1'-(3'-O-L-lysyl)glycerol [inside] = 3-Phosphatidyl-1'-(3'-O-L-lysyl)glycerol [outside]
